High concentration of estradiol has a negative correlation with free thyroxine during the second trimester of pregnancy
High concentration of estradiol has a negative correlation with free thyroxine during the second trimester of pregnancy. Leqi He, et al. Endocr Connect. 2022 Oct 1;11(10):e220236. PMC9578107, F6

Hypothetical diagram: E2 inhibited the ER-β expression and further reduced the NIS expression through the PKA–CREB signaling pathway.
